iEC1368_DH5a: Murein Biosynthesis
Organism: Escherichia coli DH5[alpha]
15 reactions and 10 genes.
The model file names no subsystems; reactions are grouped by the subsystem or pathway that their identifiers have in BiGG, VMH, KEGG or MetaCyc, so a group may be only a fragment of its pathway.

1. Murein polymerizing transglycosylase
   2 Undecaprenyl-diphospho-N-acetylmuramoyl-(N-acetylglucosamine)-L-ala-D-glu-meso-2,6-diaminopimeloyl-D-ala-D-ala [cytosol] → 2 H+ [cytosol] + Two linked disacharide pentapeptide murein units (uncrosslinked, middle of chain) [periplasm] + 2 Undecaprenyl diphosphate [cytosol]
   Genes: (MrcA [locus_2646] and MurJ [locus_2745]) or (MrcB [locus_1485] and MurJ [locus_2745]) or (MurJ [locus_2745] and PbpC [locus_1313])

2. Murein crosslinking transpeptidase 1A:(A2pm->D-ala) (periplasm)
   Two linked disacharide pentapeptide murein units (uncrosslinked, middle of chain) → D-Alanine + Two disacharide linked murein units, pentapeptide crosslinked tetrapeptide (A2pm->D-ala) (middle of chain)  (periplasm)
   Genes: FtsI [locus_1552] or MrdA [locus_3321] or MrcB [locus_1485] or MrcA [locus_2646]

3. Murein D,D-carboxypeptidase (murein5px4p) (periplasm), EC 3.4.16.4
   H2O + Two disacharide linked murein units, pentapeptide crosslinked tetrapeptide (A2pm->D-ala) (middle of chain) → D-Alanine + Two disacharide linked murein units, tetrapeptide corsslinked tetrapeptide (A2pm->D-ala) (middle of chain)  (periplasm)
   Genes: DacA [locus_3317] or DacB [locus_1654] or DacC [locus_131] or DacD [locus_4097]

4. Murein L,D-carboxypeptidase (murein5px4p) (periplasm), EC 3.4.17.13
   H2O + Two disacharide linked murein units, pentapeptide crosslinked tetrapeptide (A2pm->D-ala) (middle of chain) → D-Alanyl-D-alanine + Two disacharide linked murein units, tripeptide crosslinked tetrapeptide (A2pm->D-ala) (middle of chain)  (periplasm)

5. Murein crosslinking transpeptidase 1B:(A2pm->A2pm) (periplasm)
   Two linked disacharide pentapeptide murein units (uncrosslinked, middle of chain) → D-Alanyl-D-alanine + Two disacharide linked murein units, pentapeptide corsslinked tripeptide (A2pm->A2pm) (middle of chain)  (periplasm)
   Genes: MrcB [locus_1485] or MrcA [locus_2646]

6. Murein L,D-carboxypeptidase (murein5px3p) (periplasm), EC 3.4.17.13
   H2O + Two disacharide linked murein units, pentapeptide corsslinked tripeptide (A2pm->A2pm) (middle of chain) → D-Alanyl-D-alanine + Two disacharide linked murein units, tripeptide crosslinked tripeptide (A2pm->A2pm) (middle of chain)  (periplasm)

7. Murein D,D-carboxypeptidase (murein5p5p) (periplasm), EC 3.4.16.4
   H2O + Two linked disacharide pentapeptide murein units (uncrosslinked, middle of chain) → D-Alanine + Two linked disacharide pentapeptide and tetrapeptide murein units (uncrosslinked, middle of chain)  (periplasm)
   Genes: DacA [locus_3317] or DacB [locus_1654] or DacC [locus_131] or DacD [locus_4097]

8. Murein D,D-carboxypeptidase (murein5p4p) (periplasm), EC 3.4.16.4
   H2O + Two linked disacharide pentapeptide and tetrapeptide murein units (uncrosslinked, middle of chain) → D-Alanine + Two linked disacharide tetrapeptide murein units (uncrosslinked, middle of chain)  (periplasm)
   Genes: DacA [locus_3317] or DacB [locus_1654] or DacC [locus_131] or DacD [locus_4097]

9. Murein L,D-carboxypeptidase (murein4p4p) (periplasm), EC 3.4.17.13
   H2O + Two linked disacharide tetrapeptide murein units (uncrosslinked, middle of chain) → D-Alanine + Two linked disacharide tetrapeptide and tripeptide murein units (uncrosslinked, middle of chain)  (periplasm)

10. Murein L,D-carboxypeptidase (murein4p3p) (periplasm), EC 3.4.17.13
   H2O + Two linked disacharide tetrapeptide and tripeptide murein units (uncrosslinked, middle of chain) → D-Alanine + Two linked disacharide tripeptide murein units (uncrosslinked, middle of chain)  (periplasm)

11. Murein L,D-carboxypeptidase (murein5p5p) (periplasm), EC 3.4.17.13
   H2O + Two linked disacharide pentapeptide murein units (uncrosslinked, middle of chain) → D-Alanyl-D-alanine + Two linked disacharide pentapeptide and tripeptide murein units (uncrosslinked, middle of chain)  (periplasm)

12. Murein D,D-carboxypeptidase (murein5p3p) (periplasm), EC 3.4.16.4
   H2O + Two linked disacharide pentapeptide and tripeptide murein units (uncrosslinked, middle of chain) → D-Alanine + Two linked disacharide tetrapeptide and tripeptide murein units (uncrosslinked, middle of chain)  (periplasm)
   Genes: DacA [locus_3317] or DacB [locus_1654] or DacC [locus_131] or DacD [locus_4097]

13. Murein polymerizing transglycosylase 2 (three linked units)
   Two linked disacharide pentapeptide murein units (uncrosslinked, middle of chain) [periplasm] + Undecaprenyl-diphospho-N-acetylmuramoyl-(N-acetylglucosamine)-L-ala-D-glu-meso-2,6-diaminopimeloyl-D-ala-D-ala [cytosol] → H+ [cytosol] + Three linked disacharide pentapeptide murein units (uncrosslinked, middle of chain) [periplasm] + Undecaprenyl diphosphate [cytosol]
   Genes: (MrcA [locus_2646] and MurJ [locus_2745]) or (MrcB [locus_1485] and MurJ [locus_2745]) or (MurJ [locus_2745] and PbpC [locus_1313])

14. Murein crosslinking transpeptidase 1A:(A2pm->D-ala) (periplasm)
   Three linked disacharide pentapeptide murein units (uncrosslinked, middle of chain) → 2 D-Alanine + Three disacharide linked murein units (pentapeptide crosslinked tetrapeptide (A2pm->D-ala) tetrapeptide corsslinked tetrapeptide (A2pm->D-ala)) (middle of chain)  (periplasm)
   Genes: FtsI [locus_1552] or MrdA [locus_3321] or MrcA [locus_2646] or MrcB [locus_1485]

15. Murein D,D-carboxypeptidase (murein5px4px4p) (periplasm), EC 3.4.16.4
   H2O + Three disacharide linked murein units (pentapeptide crosslinked tetrapeptide (A2pm->D-ala) tetrapeptide corsslinked tetrapeptide (A2pm->D-ala)) (middle of chain) → D-Alanine + Three disacharide linked murein units (tetrapeptide crosslinked tetrapeptide (A2pm->D-ala) & tetrapeptide corsslinked tetrapeptide (A2pm->D-ala)) (middle of chain)  (periplasm)
   Genes: DacA [locus_3317] or DacB [locus_1654] or DacC [locus_131] or DacD [locus_4097]